# NDUFC1
Organism: Homo sapiens
Identifier: O43677
Protein name: NADH dehydrogenase [ubiquinone] 1 subunit C1, mitochondrial

Regulation collected from pathway and interaction resources:
- AR (Androgen receptor) regulates transcription of NDUFC1 [HTRIdb; PMID 20610535]

Intercellular roles and location: intracellular, transmembrane, transmembrane predicted